RHEA:80699: (R)-norprotosinomenine + S-adenosyl-L-methionine = (R)-6-O-methylnorprotosinomenine + S-adenosyl-L-homocysteine + H(+)

Left side:
- (R)-norprotosinomenine [(R)-norprotosinomenium]: CHEBI:231631; formula C18H22NO4, charge 1; SMILES COc1ccc(C[C@H]2[NH2+]CCc3cc(O)c(OC)cc32)cc1O
- S-adenosyl-L-methionine [S-adenosyl-L-methionine zwitterion]: CHEBI:59789; formula C15H23N6O5S, charge 1; SMILES C[S+](CC[C@H]([NH3+])C(=O)[O-])C[C@H]1O[C@@H](n2cnc3c(N)ncnc32)[C@H](O)[C@@H]1O
Right side:
- (R)-6-O-methylnorprotosinomenine [(R)-6-O-methylnorprotosinomenium]: CHEBI:231633; formula C19H24NO4, charge 1; SMILES COc1ccc(C[C@H]2[NH2+]CCc3cc(OC)c(OC)cc32)cc1O
- S-adenosyl-L-homocysteine [S-adenosyl-L-homocysteine zwitterion]: CHEBI:57856; formula C14H20N6O5S, charge 0; SMILES Nc1ncnc2c1ncn2[C@@H]1O[C@H](CSCC[C@H]([NH3+])C(=O)[O-])[C@@H](O)[C@H]1O
- H(+) [hydron]: CHEBI:15378; formula H, charge 1; SMILES [H+]
Reaction SMILES (left to right): COC1=CC2=C(C=C1O)CC[NH2+][C@@H]2CC1=CC(O)=C(OC)C=C1.C[S+](CC[C@H]([NH3+])C(=O)[O-])C[C@H]1O[C@@H](N2C=NC3=C2N=CN=C3N)[C@H](O)[C@@H]1O>>COC1=CC2=C(C=C1OC)[C@@H](CC1=CC(O)=C(OC)C=C1)[NH2+]CC2.NC1=NC=NC2=C1N=CN2[C@@H]1O[C@H](CSCC[C@H]([NH3+])C(=O)[O-])[C@@H](O)[C@H]1O.[H+]
Status: approved, chemically balanced.

Enzymes curated in Swiss-Prot (1 proteins, 1 organisms):
- Carapichea ipecacuanha (Ipecac) (Callicocca ipecacuanha): OMT1, Cephaeline 6'-O-methyltransferase IpeOMT1 (D3KY98; physiological direction left-to-right; experimental; PMID:20061395)

Literature: PMID:20061395
